Pathway figure: Pathways for the biosynthesis of PtdOH in bacteria
Paper: Phosphatidic Acid Synthesis in Bacteria. Jiangwei Yao, et al. Biochim Biophys Acta. ;1831(3):495-502. PMC3548993, F1
Possible Homo sapiens genes, matched automatically to the figure's text: LPA, FADD, GNAS

Caption: Pathways for the biosynthesis of PtdOH in bacteria. (A) PtdOH metabolism in E. coli is representative of the bacteria that utilize the PlsB/PlsC acyltransferase pathway to PtdOH. These acyltransferases use either acyl-ACP substrates produced by type II fatty acid synthesis (FASII) or acyl-CoA thioesters generated by the activation of exogenous fatty acids by acyl-CoA synthetase (FadD). The PlsB pathway is largely confined to the γ-proteobacteria. (B) PtdOH metabolism in S. aureus is representative of bacteria that utilize the PlsX/PlsY/PlsC acyltransferase pathway to PtdOH. Acyl-ACP generated by FASII is either used by PlsC to acylate the 2-position of LPA or is converted by PlsX to acyl-PO4 for incorporation into the 1-position by PlsY. This is the only pathway present in most Gram-positive pathogens. In both schemes, the G3P backbone is produced by GpsA, but may also be obtained from the environment by the GlpF/GlpK pathway. Many bacteria also have a transport system for G3P (not shown). Exogenous fatty acids are incorporated into phospholipid following their ligation to ACP by acyl-ACP synthetases (AAS). PlsB, PlsC, PlsY and GlpF are intrinsic membrane proteins. AAS, FadD and PlsX are soluble proteins that are thought to interact with the membrane interface.
